An enzyme

This enzyme is Transferred to 1.3.7.11.
EC 1.3.99.34
Class: Oxidoreductases > Acting on the CH-CH group of donors > With unknown physiological acceptors

Comment
  Transferred entry: 2,3-bis-O-geranylgeranyl-sn-glycerol 1-phosphate reductase (donor). Now classified as EC 1.3.7.11, 2,3-bis-O-geranylgeranyl-sn-glycero-phospholipid reductase.

History
  EC 1.3.99.34 created 2013, deleted 2015
